L-homocysteine (Homo sapiens): relations recorded in Recon X
The pairs below are inferred automatically from reactions and complexes. Any citations are for those, not for the pair itself.

L-homocysteine is produced from L-homocysteine thiolactone [PMID 11226414, 12234471]; S-adenosyl-L-homocysteine [PMID 2596825, 12590576].
L-homocysteine is used to produce (6S)-5,6,7,8-tetrahydrofolate(2-) [PMID 8968736, 9013615]; L-cystathionine [PMID 681363, 9790750]; L-homocysteine thiolactone [PMID 11226414, 12234471]; L-methionine [PMID 8968736, 9013615, 9281325]; N,N-dimethylglycine [PMID 9281325]; S-adenosyl-L-homocysteine [PMID 2596825, 12590576].
L-homocysteine reacts with 5-methyltetrahydrofolic acid [PMID 8968736, 9013615]; L-serine [PMID 681363, 9790750]; adenosine [PMID 2596825, 12590576]; glycine betaine [PMID 9281325].